Rutinose (cpd05165) in ModelSEED biochemistry

formula C12H22O10, charge 0, mass 326.0; SMILES C[C@@H]1O[C@@H](OC[C@H]2O[C@@H](O)[C@H](O)[C@@H](O)[C@@H]2O)[C@H](O)[C@H](O)[C@H]1O; InChIKey OVVGHDNPYGTYIT-BNXXONSGSA-N

Synonyms: (alpha-rhamnopyranosyl-beta-glucopyranose; 6-O-(6-deoxy-alpha-L-mannopyranosyl)-D-glucose; 6-O-(6-deoxy-alpha-L-mannopyranosyl)-beta-D-glucopyranose; 6-O-alpha-L-rhamnopyranosyl-D-glucose; 6-O-alpha-L-rhamnopyranosyl-beta-D-glucopyranoside; alpha-L-rhamnopyranosyl-(1->6)-D-glucose; alpha-L-rhamnopyranosyl-(1->6)-beta-D-glucopyranose

KEGG C08247; MetaCyc CPD-12733; ChEBI 27522

Consumed in:
- Hesperetin + Rutinose => H2O + Ciratin (rxn16376, EC 3.2.1.168)
- Quercetin + Rutinose => H2O + H+ + Rutin (rxn22972, EC 3.2.1.-)